HC067047
Type: synthetic organic

Targets:
TRPV4 [TRPV4] (channel blocker, inhibition, selective; pIC50 7.3; human; PMID 20956320)
TRPV4 [Trpv4] (channel blocker, inhibition; pIC50 7.8; mouse; PMID 20956320)
TRPV4 [Trpv4] (channel blocker, inhibition; pIC50 6.9; rat; PMID 20956320)